# Cideferron (JAN/INN)
KEGG drug D03295
Also called: Ferricon (TN)

## Efficacy
- Anti-anemic, Hematinic, Supplement (iron)

## Interactions
- DDI search

## Class
- Blood modifier agent
- DG01694  Iron preparation

## Classification
- Drug groups > Blood modifier agent > DG01694  Iron preparation

## Cross-references
- CAS: 64440-87-5
- PubChem: 17397446
